Pathway figure: The IGF2 signaling pathway
Paper: A new link between epigenetic progenitor lesions in cancer and the dynamics of signal transduction. Winston Timp, et al. Cell Cycle. 2009 Feb 1;8(3):383-390. PMC6275123, F3
Text mining of the figure suggests these Homo sapiens genes: IGF2, IGF1R, PDK2, PDK1, GRB2, PTEN, MDM2, GSK3B, BAD, MTOR
Text mining of the figure suggests these Mus musculus genes: Igf2, Igf1r, Pdk2, Pdk1, Grb2, Pten, ras, Mdm2, Gsk3b, Bad, Mtor

Caption: Schematic of the IGF2 signaling pathway. IGF2 is present in the extracellular space, with free and IGFBP bound portions in equilibrium, acting to stabilize and control the concentration. IGF2 binds to IGF1R or INSR, which causes autophosphorylation of the receptor tyrosine kinase domain. The activated tyrosine kinase domain then acts to phosphorylate IRS, which then binds PI3K. PI3K acts to convert PIP2 to PIP3, which is balanced by the action of PTEN to convert PIP3 back to PIP2. PIP3 is a powerful second messenger, which, among other things, acts as a docking point for the pleckstrin homology domain of PKB/Akt. With Akt recruited to the membrane, it is then phosphorylated by PDK1 and PDK2, activating it. Akt then acts to phosphorylate a variety of factors, enhancing proliferation and preventing apoptosis. IGF1R may also activate other pathways, such as Shc/Grb2/SOS which activates the Ras pathway.
